MNXR105643: Y+LAT2 Utilized transport

Reaction: Na(+) (MNXM27) [side 1] + L-glutamine (MNXM37) [side 1] + L-tyrosine (MNXM76) [side 2] = Na(+) (MNXM27) [side 2] + L-glutamine (MNXM37) [side 2] + L-tyrosine (MNXM76) [side 1]
Mass and charge balanced. Transport between compartments.
Compounds:
- Na(+) (MNXM27; chebi:29101), Na, charge 1, SMILES [Na+]
- L-glutamine (MNXM37; chebi:58359), C5H10N2O3, charge 0, SMILES NC(=O)CC[C@H]([NH3+])C(=O)[O-]
- L-tyrosine (MNXM76; chebi:58315), C9H11NO3, charge 0, SMILES [NH3+][C@@H](CC1=CC=C(O)C=C1)C(=O)[O-]

The same reaction in each source database:
- BiGG r1708 (Y+LAT2 Utilized transport): L-Glutamine [cytosol] + Sodium [cytosol] + L-Tyrosine [extracellular] = L-Tyrosine [cytosol] + L-Glutamine [extracellular] + Sodium [extracellular]
- VMH r1708: Sodium [extracellular] + L-glutamine [extracellular] + L-tyrosine [cytosol] => Sodium [cytosol] + L-glutamine [cytosol] + L-tyrosine [extracellular]
